Organism: Homo sapiens

Regulation collected from pathway and interaction resources:
- LCK (Tyrosine-protein kinase Lck) activates [this gene product] [HPRD, PhosphoPoint, PhosphoSite, SIGNOR, iPTMnet; PMID 12923183, 18976935]
- ITK (Tyrosine-protein kinase ITK/TSK) acts on [this gene product] [PhosphoSite, iPTMnet; PMID 22829599]
- ZAP70 (Tyrosine-protein kinase ZAP-70) acts on [this gene product] [HPRD, NetPath, PhosphoPoint, SPIKE, Wang; PMID 12648457]
- Phosphorylation at Tyr133 by LCK [SIGNOR; PMID 18976935]
- Phosphorylation at Tyr144 by LCK [SIGNOR; PMID 18976935]
- Phosphorylation at Tyr210 by LCK [HPRD, KEA, PhosphoSite, SIGNOR; PMID 12923183]; ITK [PhosphoSite]
- Phosphorylation at Tyr222 by ITK [PhosphoSite]
- Binding partners, no direction known: BEGAIN [HPRD, SPIKE; PMID 16189514]; HOMEZ [HINT, HuRI; PMID 33961781]; RAC2 [HPRD, SPIKE; PMID 15023524, 16189514]

Intercellular roles and location: intracellular, plasma membrane
NetPath pathways: T Cell Receptor (TCR)

Target: DEF6
Identifier: Q9H4E7
Protein name: Differentially expressed in FDCP 6 homolog